# Agrn
Organism: Rattus norvegicus
Protein name: Agrin

Receptors in cell-cell communication lists:
- Atp1a3 (Sodium/potassium-transporting ATPase subunit alpha-3): listed by ConnectomeDB2025; PMID 16630822
- Dag1: listed by ConnectomeDB2025; inferred from the human pair; PMID 28581497
- Itgav: listed by ConnectomeDB2025; inferred from the human pair; PMID 9367446
- Itgb1 (Integrin beta-1): listed by ConnectomeDB2025; inferred from the human pair; PMID 9367446
- Lrp4 (Low-density lipoprotein receptor-related protein 4): listed by ConnectomeDB2025; inferred from the human pair; PMID 18848351
- Musk (Muscle, skeletal receptor tyrosine protein kinase): listed by ConnectomeDB2025; inferred from the human pair; PMID 8653787
- Ncam1 (Neural cell adhesion molecule 1): listed by ConnectomeDB2025; inferred from the human pair; PMID 8807193
- Ptprs (Receptor-type tyrosine-protein phosphatase S): listed by ConnectomeDB2025; inferred from the human pair; PMID 11865065